HECT and RLD domain containing E3 ubiquitin protein ligases
Organism: Homo sapiens
Source: HGNC, mainclass

Members (6):
HERC1, HERC2, HERC3, HERC4, HERC5, HERC6